MNXR120182: reaction in the MetaNetX namespace

Reaction: acetyl-CoA + 9Z,11E-Tetradecadien-1-ol = CoA + 9Z,11E-Tetradecadienyl acetate
Mass and charge balanced.
Compounds:
- acetyl-CoA (MNXM1104266; chebi:57288), C23H34N7O17P3S, charge -4, SMILES CC(=O)SCCNC(=O)CCNC(=O)[C@H](O)C(C)(C)COP(=O)([O-])OP(=O)([O-])OC[C@H]1O[C@@H](N2C=NC3=C2N=CN=C3N)[C@H](O)[C@@H]1OP(=O)([O-])[O-]
- 9Z,11E-Tetradecadien-1-ol (MNXM27699; chebi:179490), C14H26O, charge 0, SMILES CC/C=C/C=C\CCCCCCCCO
- CoA (MNXM727276; chebi:57287), C21H32N7O16P3S, charge -4, SMILES CC(C)(COP(=O)([O-])OP(=O)([O-])OC[C@H]1O[C@@H](N2C=NC3=C2N=CN=C3N)[C@H](O)[C@@H]1OP(=O)([O-])[O-])[C@@H](O)C(=O)NCCC(=O)NCCS
- 9Z,11E-Tetradecadienyl acetate (MNXM99992; chebi:187547), C16H28O2, charge 0, SMILES CC/C=C/C=C\CCCCCCCCOC(C)=O
EC numbers: 2.3.1

The same reaction in each source database:
- MetaCyc RXN-16549: (9Z,11E)-tetradeca-9,11-dien-1-ol + acetyl-CoA => (9Z,11E)-tetradeca-9,11-dien-1-yl acetate + coenzyme A
- ModelSEED rxn42081: Acetyl-CoA + (9Z,11E)-tetradeca-9,11-dien-1-ol = CoA + (9Z,11E)-tetradeca-9,11-dien-1-yl acetate
